A lipid-related gene of Rattus norvegicus (LIPID MAPS Proteome Database).

KEGG pathways: Glycosphingolipid biosynthesis - lacto and neolacto series; Metabolic pathways
Reactome pathways: Disease; Glycogen storage diseases; Glycosaminoglycan metabolism; Keratan sulfate biosynthesis; Keratan sulfate/keratin metabolism; Metabolism; Metabolism of carbohydrates; Metabolism of proteins; MPS I - Hurler syndrome; MPS II - Hunter syndrome; MPS IIIA - Sanfilippo syndrome A; MPS IIIB - Sanfilippo syndrome B; MPS IIIC - Sanfilippo syndrome C; MPS IIID - Sanfilippo syndrome D; MPS IV - Morquio syndrome A; MPS IV - Morquio syndrome B; MPS IX - Natowicz syndrome; MPS VII - Sly syndrome; MPS VI - Maroteaux-Lamy syndrome; Mucopolysaccharidoses; Myoclonic epilepsy of Lafora; O-linked glycosylation; O-linked glycosylation of mucins; Post-translational protein modification
GO function: galactosyltransferase activity (IEA)
GO process: protein glycosylation (IEA)
GO component: Golgi apparatus (IEA); integral component of membrane (IEA)
Domains: Glycosyl transferase, family 31

Together, these records describe B3gnt3, UDP-GlcNAc:betaGal beta-1,3-N-acetylglucosaminyltransferase 3 (Rattus norvegicus).